Target: HERC3
Organism: Homo sapiens
Identifier: Q15034
Protein name: Probable E3 ubiquitin-protein ligase HERC3

Regulation collected from pathway and interaction resources:
1. BIRC6+RPS27A complex activates HERC3 [SIGNOR; PMID 34199813]
2. BIRC6+UBA52 complex activates HERC3 [SIGNOR; PMID 34199813]
3. BIRC6+UBB complex activates HERC3 [SIGNOR; PMID 34199813]
4. BIRC6+UBC complex activates HERC3 [SIGNOR; PMID 34199813]
5. CREB1 (Cyclic AMP-responsive element-binding protein 1) activates HERC3 [SPIKE; PMID 20864035]
6. RPS27A+UBE2A complex activates HERC3 [SIGNOR; PMID 34199813]
7. RPS27A+UBE2B complex activates HERC3 [SIGNOR; PMID 34199813]
8. RPS27A+UBE2C complex activates HERC3 [SIGNOR; PMID 34199813]
9. RPS27A+UBE2D1 complex activates HERC3 [SIGNOR; PMID 34199813]
10. RPS27A+UBE2D2 complex activates HERC3 [SIGNOR; PMID 34199813]
11. RPS27A+UBE2D3 complex activates HERC3 [SIGNOR; PMID 34199813]
12. RPS27A+UBE2D4 complex activates HERC3 [SIGNOR; PMID 34199813]
13. RPS27A+UBE2E1 complex activates HERC3 [SIGNOR; PMID 34199813]
14. RPS27A+UBE2E2 complex activates HERC3 [SIGNOR; PMID 34199813]
15. RPS27A+UBE2E3 complex activates HERC3 [SIGNOR; PMID 34199813]
16. RPS27A+UBE2G1 complex activates HERC3 [SIGNOR; PMID 34199813]
17. RPS27A+UBE2G2 complex activates HERC3 [SIGNOR; PMID 34199813]
18. RPS27A+UBE2H complex activates HERC3 [SIGNOR; PMID 34199813]
19. RPS27A+UBE2I complex activates HERC3 [SIGNOR; PMID 34199813]
20. RPS27A+UBE2J1 complex activates HERC3 [SIGNOR; PMID 34199813]
21. RPS27A+UBE2J2 complex activates HERC3 [SIGNOR; PMID 34199813]
22. RPS27A+UBE2K complex activates HERC3 [SIGNOR; PMID 34199813]
23. RPS27A+UBE2L3 complex activates HERC3 [SIGNOR; PMID 34199813]
24. RPS27A+UBE2L5 complex activates HERC3 [SIGNOR; PMID 34199813]
25. RPS27A+UBE2L6 complex activates HERC3 [SIGNOR; PMID 34199813]
26. RPS27A+UBE2M complex activates HERC3 [SIGNOR; PMID 34199813]
27. RPS27A+UBE2N complex activates HERC3 [SIGNOR; PMID 34199813]
28. RPS27A+UBE2NL complex activates HERC3 [SIGNOR; PMID 34199813]
29. RPS27A+UBE2Q1 complex activates HERC3 [SIGNOR; PMID 34199813]
30. RPS27A+UBE2Q2 complex activates HERC3 [SIGNOR; PMID 34199813]
31. RPS27A+UBE2R2 complex activates HERC3 [SIGNOR; PMID 34199813]
32. RPS27A+UBE2S complex activates HERC3 [SIGNOR; PMID 34199813]
33. RPS27A+UBE2T complex activates HERC3 [SIGNOR; PMID 34199813]
34. RPS27A+UBE2U complex activates HERC3 [SIGNOR; PMID 34199813]
35. RPS27A+UBE2V1 complex activates HERC3 [SIGNOR; PMID 34199813]
36. RPS27A+UBE2V2 complex activates HERC3 [SIGNOR; PMID 34199813]
37. RPS27A+UBE2W complex activates HERC3 [SIGNOR; PMID 34199813]
38. RPS27A+UBE2Z complex activates HERC3 [SIGNOR; PMID 34199813]
39. UBA52+UBE2A complex activates HERC3 [SIGNOR; PMID 34199813]
40. UBA52+UBE2B complex activates HERC3 [SIGNOR; PMID 34199813]
41. UBA52+UBE2C complex activates HERC3 [SIGNOR; PMID 34199813]
42. UBA52+UBE2D1 complex activates HERC3 [SIGNOR; PMID 34199813]
43. UBA52+UBE2D2 complex activates HERC3 [SIGNOR; PMID 34199813]
44. UBA52+UBE2D3 complex activates HERC3 [SIGNOR; PMID 34199813]
45. UBA52+UBE2D4 complex activates HERC3 [SIGNOR; PMID 34199813]
46. UBA52+UBE2E1 complex activates HERC3 [SIGNOR; PMID 34199813]
47. UBA52+UBE2E2 complex activates HERC3 [SIGNOR; PMID 34199813]
48. UBA52+UBE2E3 complex activates HERC3 [SIGNOR; PMID 34199813]
49. UBA52+UBE2G1 complex activates HERC3 [SIGNOR; PMID 34199813]
50. UBA52+UBE2G2 complex activates HERC3 [SIGNOR; PMID 34199813]
51. UBA52+UBE2H complex activates HERC3 [SIGNOR; PMID 34199813]
52. UBA52+UBE2I complex activates HERC3 [SIGNOR; PMID 34199813]
53. UBA52+UBE2J1 complex activates HERC3 [SIGNOR; PMID 34199813]
54. UBA52+UBE2J2 complex activates HERC3 [SIGNOR; PMID 34199813]
55. UBA52+UBE2K complex activates HERC3 [SIGNOR; PMID 34199813]
56. UBA52+UBE2L3 complex activates HERC3 [SIGNOR; PMID 34199813]
57. UBA52+UBE2L5 complex activates HERC3 [SIGNOR; PMID 34199813]
58. UBA52+UBE2L6 complex activates HERC3 [SIGNOR; PMID 34199813]
59. UBA52+UBE2M complex activates HERC3 [SIGNOR; PMID 34199813]
60. UBA52+UBE2N complex activates HERC3 [SIGNOR; PMID 34199813]
61. UBA52+UBE2NL complex activates HERC3 [SIGNOR; PMID 34199813]
62. UBA52+UBE2Q1 complex activates HERC3 [SIGNOR; PMID 34199813]
63. UBA52+UBE2Q2 complex activates HERC3 [SIGNOR; PMID 34199813]
64. UBA52+UBE2R2 complex activates HERC3 [SIGNOR; PMID 34199813]
65. UBA52+UBE2S complex activates HERC3 [SIGNOR; PMID 34199813]
66. UBA52+UBE2T complex activates HERC3 [SIGNOR; PMID 34199813]
67. UBA52+UBE2U complex activates HERC3 [SIGNOR; PMID 34199813]
68. UBA52+UBE2V1 complex activates HERC3 [SIGNOR; PMID 34199813]
69. UBA52+UBE2V2 complex activates HERC3 [SIGNOR; PMID 34199813]
70. UBA52+UBE2W complex activates HERC3 [SIGNOR; PMID 34199813]
71. UBA52+UBE2Z complex activates HERC3 [SIGNOR; PMID 34199813]
72. UBB+UBE2A complex activates HERC3 [SIGNOR; PMID 34199813]
73. UBB+UBE2B complex activates HERC3 [SIGNOR; PMID 34199813]
74. UBB+UBE2C complex activates HERC3 [SIGNOR; PMID 34199813]
75. UBB+UBE2D1 complex activates HERC3 [SIGNOR; PMID 34199813]
76. UBB+UBE2D2 complex activates HERC3 [SIGNOR; PMID 34199813]
77. UBB+UBE2D3 complex activates HERC3 [SIGNOR; PMID 34199813]
78. UBB+UBE2D4 complex activates HERC3 [SIGNOR; PMID 34199813]
79. UBB+UBE2E1 complex activates HERC3 [SIGNOR; PMID 34199813]
80. UBB+UBE2E2 complex activates HERC3 [SIGNOR; PMID 34199813]
81. UBB+UBE2E3 complex activates HERC3 [SIGNOR; PMID 34199813]
82. UBB+UBE2G1 complex activates HERC3 [SIGNOR; PMID 34199813]
83. UBB+UBE2G2 complex activates HERC3 [SIGNOR; PMID 34199813]
84. UBB+UBE2H complex activates HERC3 [SIGNOR; PMID 34199813]
85. UBB+UBE2I complex activates HERC3 [SIGNOR; PMID 34199813]
86. UBB+UBE2J1 complex activates HERC3 [SIGNOR; PMID 34199813]
87. UBB+UBE2J2 complex activates HERC3 [SIGNOR; PMID 34199813]
88. UBB+UBE2K complex activates HERC3 [SIGNOR; PMID 34199813]
89. UBB+UBE2L3 complex activates HERC3 [SIGNOR; PMID 34199813]
90. UBB+UBE2L5 complex activates HERC3 [SIGNOR; PMID 34199813]
91. UBB+UBE2L6 complex activates HERC3 [SIGNOR; PMID 34199813]
92. UBB+UBE2M complex activates HERC3 [SIGNOR; PMID 34199813]
93. UBB+UBE2N complex activates HERC3 [SIGNOR; PMID 34199813]
94. UBB+UBE2NL complex activates HERC3 [SIGNOR; PMID 34199813]
95. UBB+UBE2Q1 complex activates HERC3 [SIGNOR; PMID 34199813]
96. UBB+UBE2Q2 complex activates HERC3 [SIGNOR; PMID 34199813]
97. UBB+UBE2R2 complex activates HERC3 [SIGNOR; PMID 34199813]
98. UBB+UBE2S complex activates HERC3 [SIGNOR; PMID 34199813]
99. UBB+UBE2T complex activates HERC3 [SIGNOR; PMID 34199813]
100. UBB+UBE2U complex activates HERC3 [SIGNOR; PMID 34199813]
101. UBB+UBE2V1 complex activates HERC3 [SIGNOR; PMID 34199813]
102. UBB+UBE2V2 complex activates HERC3 [SIGNOR; PMID 34199813]
103. UBB+UBE2W complex activates HERC3 [SIGNOR; PMID 34199813]
104. UBB+UBE2Z complex activates HERC3 [SIGNOR; PMID 34199813]
105. UBC+UBE2A complex activates HERC3 [SIGNOR; PMID 34199813]
106. UBC+UBE2B complex activates HERC3 [SIGNOR; PMID 34199813]
107. UBC+UBE2C complex activates HERC3 [SIGNOR; PMID 34199813]
108. UBC+UBE2D1 complex activates HERC3 [SIGNOR; PMID 34199813]
109. UBC+UBE2D2 complex activates HERC3 [SIGNOR; PMID 34199813]
110. UBC+UBE2D3 complex activates HERC3 [SIGNOR; PMID 34199813]
111. UBC+UBE2D4 complex activates HERC3 [SIGNOR; PMID 34199813]
112. UBC+UBE2E1 complex activates HERC3 [SIGNOR; PMID 34199813]
113. UBC+UBE2E2 complex activates HERC3 [SIGNOR; PMID 34199813]
114. UBC+UBE2E3 complex activates HERC3 [SIGNOR; PMID 34199813]
115. UBC+UBE2G1 complex activates HERC3 [SIGNOR; PMID 34199813]
116. UBC+UBE2G2 complex activates HERC3 [SIGNOR; PMID 34199813]
117. UBC+UBE2H complex activates HERC3 [SIGNOR; PMID 34199813]
118. UBC+UBE2I complex activates HERC3 [SIGNOR; PMID 34199813]
119. UBC+UBE2J1 complex activates HERC3 [SIGNOR; PMID 34199813]
120. UBC+UBE2J2 complex activates HERC3 [SIGNOR; PMID 34199813]
121. UBC+UBE2K complex activates HERC3 [SIGNOR; PMID 34199813]
122. UBC+UBE2L3 complex activates HERC3 [SIGNOR; PMID 34199813]
123. UBC+UBE2L5 complex activates HERC3 [SIGNOR; PMID 34199813]
124. UBC+UBE2L6 complex activates HERC3 [SIGNOR; PMID 34199813]
125. UBC+UBE2M complex activates HERC3 [SIGNOR; PMID 34199813]
126. UBC+UBE2N complex activates HERC3 [SIGNOR; PMID 34199813]
127. UBC+UBE2NL complex activates HERC3 [SIGNOR; PMID 34199813]
128. UBC+UBE2Q1 complex activates HERC3 [SIGNOR; PMID 34199813]
129. UBC+UBE2Q2 complex activates HERC3 [SIGNOR; PMID 34199813]
130. UBC+UBE2R2 complex activates HERC3 [SIGNOR; PMID 34199813]
131. UBC+UBE2S complex activates HERC3 [SIGNOR; PMID 34199813]
132. UBC+UBE2T complex activates HERC3 [SIGNOR; PMID 34199813]
133. UBC+UBE2U complex activates HERC3 [SIGNOR; PMID 34199813]
134. UBC+UBE2V1 complex activates HERC3 [SIGNOR; PMID 34199813]
135. UBC+UBE2V2 complex activates HERC3 [SIGNOR; PMID 34199813]
136. UBC+UBE2W complex activates HERC3 [SIGNOR; PMID 34199813]
137. UBC+UBE2Z complex activates HERC3 [SIGNOR; PMID 34199813]
138. AR (Androgen receptor) regulates transcription of HERC3 [HOCOMOCO, HTRIdb, ReMap, DoRothEA confidence C; PMID 20610535]
139. Binding partners, no direction known: HERC6 [HPRD, InnateDB; PMID 18535780]; UBA52 [HPRD, InnateDB; PMID 11163799]; UBQLN1 [HPRD, InnateDB; PMID 18535780]; UBQLN2 [HPRD, InnateDB, Lit-BM-17; PMID 18535780]

Intercellular roles and location: intracellular, transmembrane